Pathway figure: Emerging Role of MicroRNAs in mTOR Signaling
Paper: Emerging Role of MicroRNAs in mTOR Signaling. Yanjie Zhang, et al. Cell Mol Life Sci. ;74(14):2613-2625. PMC5482757, F1
Text mining of the figure suggests these Homo sapiens genes: PTEN, PDK1, TSC2, TSC1, RICTOR, MTOR, RHEB
Text mining of the figure suggests these Mus musculus genes: Pten, Pdk1, Tsc2, Tsc1, Rictor, Mtor, Rheb

Caption: mTOR pathway integrates signals from growth factors and nutrients to regulate diverse cellular processes, including translation, autophagyand transcription of genes involved in ribosome biogenesis and metabolism.
